Organism: Homo sapiens
Source: CSPA celltype, cell type

Members (348):
ABCA1, ABCA2, ABCC1, ABCC5, ACP2, ADAM10, ADAM17, ADCY9, ADGRA3, ADGRE2, ADGRE5, ADGRG1, AKAP11, ALCAM, AMIGO2, ANO6, ANTXR1, APLP2, APMAP, ARSF, ASPH, ATG9A, ATP1B1, ATP1B3, ATP6AP1, ATP6V0A2, ATRN, AXL, B4GALT3, B4GAT1, BCAM, BPNT2, BSG, BTN2A1, CADM1, CADM4, CALU, CCT4, CD109, CD274, CD276, CD44, CD46, CD47, CD58, CD59, CD63, CD70, CD82, CDH13
CDH2, CDH4, CDH5, CDH6, CELSR2, CEMIP2, CHST6, CLCN2, CLDND1, CLMP, CLPTM1, CLTC, CLU, CNNM4, CNTNAP1, COL12A1, COL14A1, COLGALT1, CP, CPD, CSF1, CSPG5, CTSD, CTSL, CXCL16, DAG1, DCBLD1, DCBLD2, DMTF1, DNASE1L1, DPP4, DSG2, ECE1, EEF1A1, EFCAB14, EFNB2, EFNB3, EGFR, ELFN2, EMC1, EMP3, ENPP1, EPHA2, EPHA3, EPHB2, EPHB4, ERBB2, EVI2A, F2R, F3
FAM174A, FAM174B, FAM234A, FAP, FAT3, FBN1, FGFRL1, FKBP10, FKRP, FLNA, GALNT11, GALNT17, GALNT5, GBA1, GFRA1, GGT1, GGT5, GLG1, GLMP, GNPTAB, GOLIM4, GOLM1, GOLM2, GPC1, GPM6B, GPNMB, GPR107, GPR155, GUSB, HEG1, HEXA, HNRNPK, HS2ST1, HSP90B1, HSPA8, HSPD1, HYOU1, ICAM1, ICOSLG, IFNAR1, IFNAR2, IGF1R, IGF2R, IGSF3, IGSF8, IL13RA2, IL1R2, IL1RAP, IL6ST, INSR
ITGA1, ITGA2, ITGA3, ITGA5, ITGA6, ITGA9, ITGAV, ITGB1, ITGB8, JAG1, KIRREL1, L1CAM, LAMA5, LAMB1, LAMC1, LAMP1, LAMP2, LGALS3BP, LMAN2, LMBRD1, LNPEP, LRP1, LRP4, LRPAP1, LRRC8A, LRRC8B, LSAMP, LTBR, M6PR, MAN2A2, MARCKS, MDGA1, MEGF8, MET, MGAT4B, MGAT5, MGAT5B, MICA, MILR1, MME, MPO, MPZL1, MRC2, MYOF, MYORG, NCAM1, NCSTN, NECTIN1, NECTIN2, NECTIN3
NEO1, NFASC, NLGN4X, NPTN, NRCAM, NRP1, NRP2, NT5E, NTRK3, NUP210, OSMR, P3H1, PACC1, PBXIP1, PCDH20, PCDH9, PCDHGA9, PCDHGC3, PCYOX1, PDE4B, PDGFRA, PFN1, PGAP6, PIEZO1, PIGG, PIGS, PLAU, PLD3, PLOD1, PLOD3, PLXNA1, PLXNA3, PLXNB1, PLXNB2, PLXNB3, PLXND1, PODXL, PON2, PPIB, PRNP, PROCR, PRSS35, PTGFRN, PTK7, PTPRB, PTPRF, PTPRG, PTPRJ, PTPRK, PTPRZ1
PVR, RAB5C, RNF13, RPL18, RPL19, RPL35A, RPL37A, RPN1, S1PR2, SCARB2, SDK1, SEC22B, SEL1L, SEMA4B, SIRPA, SIRPB1, SLC11A2, SLC12A2, SLC12A9, SLC19A1, SLC1A3, SLC1A4, SLC1A5, SLC22A4, SLC29A1, SLC2A1, SLC36A4, SLC39A10, SLC39A14, SLC39A6, SLC3A2, SLC43A3, SLC44A2, SLC45A4, SLC46A1, SLC4A7, SLC5A3, SLC7A1, SLC9A7, SLCO3A1, SLIT2, SORT1, SPPL2A, SPPL2B, SSR2, ST3GAL1, ST3GAL4, STIM1, STT3A, STT3B
SUMF1, SUN2, SUSD2, SV2A, SYPL1, TENM2, TENM3, TFPI, TFRC, TGFB1, THBS1, THY1, TIMP1, TM9SF1, TM9SF3, TMEM181, TMEM200C, TMEM259, TMEM26, TMEM30A, TMEM63B, TMEM87A, TMEM94, TMPRSS5, TNC, TOR1AIP2, TPBG, TSPAN13, TSPAN15, TSPAN3, TSPAN6, TSPAN8, TTYH3, TXNDC15, TYRO3, ULBP2, UNC5B, UQCRC2, UST, VCAM1, VCAN, VDAC1, VDAC2, VIM, VSIG10, XRCC6, YBX1, ZNF844

Category: U87